HMF (cpd07983) in ModelSEED biochemistry

formula C6H6O3, charge 0, mass 126.0; SMILES O=Cc1ccc(CO)o1; InChIKey NOEGNKMFWQHSLB-UHFFFAOYSA-N

Synonyms: 2-Hydroxymethyl-5-furfural; 5-(Hydroxymethyl)-2-furancarbonal; 5-(Hydroxymethyl)-2-furancarboxaldehyde; 5-(Hydroxymethyl)-2-furfural; 5-(Hydroxymethyl)-2-furfuraldehyde; 5-(Hydroxymethyl)furan-2-aldehyde; 5-(Hydroxymethyl)furfural; 5-(Hydroxymethyl)furfurole

KEGG C11101; MetaCyc CPD-11572; ChEBI 412516

Formed in:
- O2 + 2,5-Di(hydroxymethyl)furan => H2O2 + HMF (rxn43278)
Consumed in:
- NADH + H+ + HMF <=> NAD + 2,5-Di(hydroxymethyl)furan (rxn21092)
- NADPH + H+ + HMF <=> NADP + 2,5-Di(hydroxymethyl)furan (rxn21093)
- H2O + O2 + HMF => H2O2 + H+ + 5-hydroxymethylfurfural-2-furoate (rxn23375)
- O2 + HMF => H2O2 + 2,5-diformylfuran (rxn46524)
- 2 H2O + 3 O2 + HMF => 3 H2O2 + 2 H+ + 2,5-furan dicarboxylate (rxn47004, EC 1.1.3.47)